Pathway figure: The genes involved in the pentose phosphate pathway by the differentially expressed genes in IR12-W12
Paper: Quorum Sensing-Mediated and Growth Phase-Dependent Regulation of Metabolic Pathways in Hafnia alvei H4. Congyang Yan, et al. Front Microbiol. 2021;12:567942. PMC7960787, F8
Text mining of the figure suggests these Homo sapiens genes: SDHD, RPE, RPIA, FBP1

Caption: Regulation of the genes involved in the pentose phosphate pathway by the differentially expressed genes in IR12-W12. Genes appearing within red frames were upregulated, and genes appearing within black frames showed no significant changes.
